Biosynthesis of 3-methylarginine in Pseudomonas syringae pv. syringae

Organism: Pseudomonas syringae pv. syringae (NCBI taxon 321)
Biosynthetic class: other
Locus: FJ788104.1
Annotation: completeness unknown, quality questionable.

Compounds
3-methylarginine: C7H17N4O2+, 189.1346 Da; SMILES CC(CC[NH+]=C(N)N)C(C(=O)[O-])[NH3+]; bioactivity: antibacterial; database ids pubchem:46173347

Genes, in cluster order
mrsC (ACY54551.1; 210 aa, - strand): amino acid exporter protein. predicted role: transport
mrsB (ACY54550.1; 387 aa, - strand): aminotransferase subfamily I gamma. predicted role: biosynthetic, additional; domain order Aminotran_1_2
mrsA (ACY54549.1; 350 aa, - strand): methyltransferase type 12

References: PMID 20190091